A compound

Properties
- Formula: C3H6O2
- Exact mass: 74.0368
- Mol weight: 74.08

This compound is Glycidol.
KEGG compound C10920

Cross-references
- CAS: 556-52-5
- PubChem: 13103
- NIKKAJI: J2.660C
